Causal activity model. Organism: Mus musculus.

1. activity of Lrrc55os [direct assay: PMID 31213650]
   occurs in: cytoplasm [PMID 31213650]
2. activity of Lrrc55os [mutant phenotype: PMID 31213650]
   part of: antiviral innate immune response [PMID 31213650]
3. activity of Lrrc55os [mutant phenotype: PMID 31213650]
   part of: type I interferon production [PMID 31213650]
4. activity of Lrrc55os [mutant phenotype: PMID 31213650]
   part of: response to virus [PMID 31213650]
5. activity of Lrrc55os [mutant phenotype: PMID 31213650]
   part of: cell surface receptor signaling pathway via JAK-STAT [PMID 31213650]
6. lncRNA binding, enabled by Ppme1 [direct assay: PMID 31213650]
   input: Lrrc55os [PMID 31213650]
7. activity of Lrrc55os [mutant phenotype: PMID 31213650]
   part of: regulation of protein binding (input Ppme1; input Ppp2ca) [PMID 31213650]
8. activity of Lrrc55os [mutant phenotype: PMID 31213650]
   part of: protein phosphorylation (input Irf3) [PMID 31213650]
9. activity of Ppme1 [mutant phenotype: PMID 31213650]
   part of: protein phosphorylation (input Irf3) [PMID 31213650]
10. activity of Ppme1 [mutant phenotype: PMID 31213650]
   part of: type I interferon production [PMID 31213650]
11. protein binding, enabled by Lrrc55os [physical interaction: PMID 31213650]

Gene products: Irf3, Lrrc55os, Ppme1, Ppp2ca

Model: PMID:31213650 mouse